Pathway figure: Impacts of aerobic exercise, breath-hold diving, and exposure to altitude on the HO/CO pathway
Paper: Adaptive Potential of the Heme Oxygenase/Carbon Monoxide Pathway During Hypoxia. Michael S. Tift, et al. Front Physiol. 2020;11:886. PMC7387684, F2

Caption: Impacts of aerobic exercise, breath-hold diving, and exposure to altitude on the HO/CO pathway. The stress response protein heme oxygenase-1 (HO-1) responds to intense aerobic exercise and/or skeletal muscle microtrauma by (1) degrading heme that is released during tissue injury as a danger associated molecular pattern and (2) generating bioactive products that contribute to cell and tissue recovery. *.
